MNXR131424: flavonol 3-sulfotransferase

Reaction: adenosine 3',5'-bisphosphate + Patuletin 3-sulfate = 3'-phosphoadenylyl sulfate + patuletin
Not balanced or not checked.
EC numbers: 2.8.2.25 (flavonol 3-sulfotransferase)

The same reaction in each source database:
- SABIO-RK 12652: 3'-Phosphoadenylyl sulfate + Patuletin = Adenosine 3',5'-bisphosphate + Patuletin 3-sulfate
